Arachidonic acid metabolism in an organism that the file does not name
Subsystem of OptFlux repository model iCyp752, a genome-scale metabolic model of an organism that the file does not name. It holds 3 reactions and 2 genes.
The model file names no subsystems; reactions are grouped by the subsystem or pathway that their identifiers have in BiGG, VMH, KEGG or MetaCyc, so a group may be only a fragment of its pathway.

1. Arachidonate:oxygen 15-oxidoreductase (rxn01164), EC 1.13.11.33
   O2 + Arachidonate -> 15(S)-HPETE  (cytosol)
   Genes: PCC8801_3106

2. Glutathione: 15-HPETE oxidoreductase (rxn04841), EC 1.11.1.9
   2 GSH + 15(S)-HPETE -> H2O + Oxidized glutathione + 15(S)-HETE  (cytosol)
   Genes: PCC8801_3925

3. Glutathione: 5-HPETE oxidoreductase (rxn04840), EC 1.11.1.9
   2 GSH + 5(S)-HPETE -> H2O + Oxidized glutathione + 5-HETE  (cytosol)
   Genes: PCC8801_3925